A drug

## Properties
- Formula: C20H35NOS
- Exact mass: 337.2439
- Mol weight: 337.56

## Efficacy
- Vasodilator (peripheral)

Name of this drug: Suloctidil (USAN/INN)
KEGG drug D05967

## Classification
- Anatomical Therapeutic Chemical (ATC) classification > C CARDIOVASCULAR SYSTEM > C04 PERIPHERAL VASODILATORS > C04A PERIPHERAL VASODILATORS > C04AX Other peripheral vasodilators > C04AX19 Suloctidil

## Comment
- ATC code: C04AX19

## Cross-references
- CAS: 54767-75-8
- PubChem: 47207625
- ChEBI: 233445
- LigandBox: D05967
- NIKKAJI: J279.571J
